Data on one enzyme class from the literature (BRENDA) (part 1 of 3)
Reaction: ATP + L-valine + tRNAVal = AMP + diphosphate + L-valyl-tRNAVal
Reaction and mechanism in Escherichia coli: ATP + L-valine + tRNAVal = AMP + diphosphate + L-valyl-tRNAVal (tRNAVal 3'-end, and a purine at position 76, is crucial for substrate editing mechanism) [Tardif 2001]; ATP + L-valine + tRNAVal = AMP + diphosphate + L-valyl-tRNAVal (Lys593 and Lys554 are in the active site binding valine or threonine, part of the 554KMSKS558 consensus sequence, mechanism, determination of diverse amino acid residues of the enzyme molecule involved in substrate binding, Lys277 plays a crucial role in the fidelity of tRNA aminoacylation by the enzyme, nucleophilic attack of misacylated tRNA in the diting site of the enzyme) [Hountondji 2002]; ATP + L-valine + tRNAVal = AMP + diphosphate + L-valyl-tRNAVal (substrate binding mechanism, bases A73 and C75 are involved in the tRNA substrate recognition and editing reaction) [Tardif 2002]
Natural substrates and products in Escherichia coli: ATP + L-valine + tRNAVal -> AMP + diphosphate + L-valyl-tRNAVal [Tardif 2001, Tardif 2002, Tardif 2004, Cvetesic 2012, Starosta 2014]; ATP + L-valine + tRNAVal => AMP + diphosphate + L-valyl-tRNAVal [Hountondji 2002]
Substrates and products in Escherichia coli: ATP + L-valine + tRNAVal -> AMP + diphosphate + L-valyl-tRNAVal [Hountondji 1990, Bergmann 1961, Paradies 1974, Härtlein 1987, Heck 1988, Dulic 2010]; valine-dependent ATP-diphosphate exchange: valine + ATP + enzyme /Val-AMP-enzyme + diphosphate [Hountondji 1990]; ATP + DL-2-amino-3-chlorobutyrate + tRNAVal -> AMP + diphosphate + DL-2-amino-3-chlorobutyryl-tRNAVal (as effective as valine) [Bergmann 1961]; ATP + DL-2-aminobutyrate + tRNAVal -> AMP + diphosphate + DL-2-aminobutyryl-tRNAVal (30% of the activity with valine) [Bergmann 1961]; ATP + DL-allo-2-amino-3-chlorobutyrate + tRNAVal -> AMP + diphosphate + DL-allo-2-amino-3-chlorobutyryl-tRNAVal (15% of the activity with valine) [Bergmann 1961]; ATP + DL-threonine + tRNAVal -> AMP + diphosphate + DL-threonyl-tRNAVal [Bergmann 1961]; ATP + L-threonine + tRNAVal -> AMP + diphosphate + L-threonyl-tRNAVal (28% of the activity with valine) [Bergmann 1961]; ATP + L-isoleucine + tRNAVal -> AMP + diphosphate + L-isoleucyl-tRNAVal (very low activity) [Tardif 2001]; ATP + L-valine + tRNAVal -> AMP + diphosphate + L-valyl-tRNAVal (enzyme contains 2 tRNA binding sites involved in aminoacetylation and editing reactions, misacetylated tRNAVal is edited by the enzyme to avoid accumulation, the 3'-end of the tRNA is involved) [Tardif 2001]; tRNAVal variants in position 76, i.e. U76, C76, G76 activate the editing activity, misactivation of threonine, alanine, serine, cysteine, alpha-aminobutyrate, and to a low extent of norvaline activates the editing reaction at different rates, overview, the enzyme is unable to deacylate misacylated tRNAVal terminating in 3'-pyrimidines but does deacylate mischarged tRNAVal terminating in adenosine or guanosine, no misactivation of methionine, leucine, glycine, glutamic acid, lysine, tyrosine, and phenylalanine [Tardif 2001]; ATP + L-threonine + tRNAVal => AMP + diphosphate + L-threonyl-tRNAVal (noncognate isosteric substrate, low activity, posttransfer editing occurs) [Hountondji 2002]; ATP + L-valine + tRNAVal => AMP + diphosphate + L-valyl-tRNAVal (two-step reaction, covalent valylation of the enzyme) [Hountondji 2002]; the enzyme also performs the ATP-diphosphate exchange reaction, labeling of the enzyme by methionyladenylate, determination of lysine residues involved in binding [Hountondji 2002]; ATP + L-threonine + tRNAVal -> ? (1 step performance of an originally two-step reaction, the enzyme can hardly differentiate between the cognate amino acid valine and others, especially threonine, to minimize misaminoacetylation the enzyme performs a proofreading, socalled editing reaction at a second active site, which is dependent on the presence of cognate tRNAVal whose 3'-end is involved in the editing reaction, a majority of editing by the enzyme entails prior charging of the tRNA, misacylated tRNA is a transient intermediate in the editing reaction) [Tardif 2002]
Substrates and products in Escherichia coli: ATP + L-valine + tRNAVal -> AMP + diphosphate + L-valyl-tRNAVal (two-step reaction, the enzyme can hardly differentiate between the cognate amino acid valine and others, especially threonine, to minimize misaminoacetylation the enzyme performs a proofreading, socalled editing reaction at a second active site, which is dependent on the presence of cognate tRNAVal whose 3'-end is involved in the editing reaction, a majority of editing by the enzyme entails prior charging of the tRNA, misacylated tRNA is a transient intermediate in the editing reaction) [Tardif 2002]; L-threonyl-tRNAVal => L-threonine + tRNAVal (substrate bound to the enzyme, intermediate in the posttransfer editing reaction) [Tardif 2002]; L-threonyl-tRNAVal-AMP => L-threonine + tRNAVal + AMP (substrate bound to the enzyme, intermediate in the pretransfer editing reaction) [Tardif 2002]; substrate specificity with diverse Escherichia coli tRNAs and tRNA mutants in editing and aminoacylation reaction, overview [Tardif 2002]; ATP + L-valine + tRNAVal,3' 2-aminopurine -> AMP + diphosphate + L-valyl-tRNAVal, 3' 2-aminopurine (mutant tRNAVal with 3'-terminal 2-aminopurine base analogue substitution) [Tardif 2004]; ATP + L-valine + tRNAVal,3' inosine -> AMP + diphosphate + L-valyl-tRNAVal, 3' inosine (mutant tRNAVal with 3'-terminal inosine base analogue substitution) [Tardif 2004]; ATP + L-valine + tRNAVal,3' isoguanosine -> AMP + diphosphate + L-valyl-tRNAVal, 3' isoguanosine (mutant tRNAVal with 3'-terminal isoguanosine base analogue substitution) [Tardif 2004]; ATP + L-valine + tRNAVal,3' purine riboside -> AMP + diphosphate + L-valyl-tRNAVal, 3' purine riboside (mutant tRNAVal with 3'-terminal purine riboside base analogue substitution) [Tardif 2004]; catalytic activity with L-valine and diverse tRNA analogues with functional group substitutions at the terminal nucleoside of the 3'-end, some of which stimulate the editing reaction, overview [Tardif 2004]; ATP + L-valine + tRNAVal -> AMP + diphosphate + L-valyl-tRNAVal (charging of tRNAVal by ValS occurs in two steps: firstly, valine is activated with ATP to form Val-AMP leading to the release of pyrophosphate, and secondly, the valine is then transferred to the tRNAVal to form Val-tRNAVal, with a concomitant release of AMP) [Starosta 2014]
Cofactors in Escherichia coli: ATP [Tardif 2001, Hountondji 2002, Tardif 2002, Tardif 2004, Dulic 2010, Cvetesic 2012, Starosta 2014]
Metals and ions in Escherichia coli: Mg2+ (required, high concentrations partly inactivate the mutant 277A) [Hountondji 2002]; Mg2+ (assay at) [Dulic 2010]; Mg2+ (required) [Starosta 2014]
Activators (+) in Escherichia coli: 2-mercaptoethanol (stimulates) [Bergmann 1961]; stimulatory effects of diverse tRNA variants on the editing activity, overview [Tardif 2002]
Inhibitors (-) in Escherichia coli: pyridoxal 5'-triphospho-5'-adenosine (aminoacylation and ATP-diphosphate exchange abolished) [Hountondji 1990]; D-allo-2-Amino-3-chlorobutyrate [Bergmann 1961]; DL-2-amino-3-chlorobutyrate [Bergmann 1961]; Thr-tRNAValC76 [Tardif 2001]; tRNAVal(-ACCA) [Tardif 2001]; tRNAVal(-CCA) [Tardif 2001]; incorporation of 2.1 mol L-valine per mol of enzyme leads to inactivation [Hountondji 2002]
Ki in Escherichia coli: inhibition kinetics [Tardif 2001]; 0.0085 mM for Thr-tRNAValC76 [Tardif 2001]; 0.02 mM for tRNAVal(-ACCA) (pH 7.5, 37°C) [Tardif 2001]; 0.029 mM for tRNAVal(-CCA) (pH 7.5, 37°C) [Tardif 2001]
KM in Escherichia coli: 0.1 mM for valine [Bergmann 1961]; 0.33 mM for DL-2-amino-3-chlorobutyrate [Bergmann 1961]; 1 mM for DL-allo-2-amino-3-chlorobutyrate [Bergmann 1961]; 3.7 mM for DL-2-aminobutyrate [Bergmann 1961]; 12 mM for DL-threonine [Bergmann 1961]; 0.0395 mM for L-valine (pH 7.5, 37°C) [Tardif 2001]; 1.9 mM for L-isoleucine (pH 7.5, 37°C) [Tardif 2001]; 0.00008 mM for tRNAVal (aminoacylation reaction with L-valine, wild-type enzyme, pH 7.5, 25°C) [Hountondji 2002]; 0.0001 mM for tRNAVal (aminoacylation reaction with L-valine, His-tagged wild-type enzyme, pH 7.5, 25°C) [Hountondji 2002]; 0.0001 mM for tRNAVal (aminoacylation reaction with L-valine, K277A mutant enzyme, pH 7.5, 25°C) [Hountondji 2002]; 0.00026 mM for tRNAVal (aminoacylation reaction with L-valine, His-tagged K277A mutant enzyme, pH 7.5, 25°C) [Hountondji 2002]; 0.0019 mM for L-valine (aminoacylation reaction, His-tagged K277A mutant enzyme, pH 7.5, 25°C) [Hountondji 2002]; 0.047 mM for L-valine (aminoacylation reaction, His-tagged wild-type enzyme, pH 7.5, 25°C) [Hountondji 2002]; 0.062 mM for L-valine (ATP-diphosphate exchange reaction, native wild-type enzyme, pH 7.5, 25°C) [Hountondji 2002]; 0.07 mM for L-valine (ATP-diphosphate exchange reaction, His-tagged wild-type enzyme, pH 7.5, 25°C) [Hountondji 2002]; 0.072 mM for L-valine (ATP-diphosphate exchange reaction, His-tagged K277A mutant enzyme, pH 7.5, 25°C) [Hountondji 2002]; 0.11 mM for ATP (ATP-diphosphate exchange reaction, His-tagged wild-type and mutant enzymes, pH 7.5, 25°C) [Hountondji 2002]; 0.3 mM for L-threonine (ATP-diphosphate exchange reaction, native wild-type enzyme, pH 7.5, 25°C) [Hountondji 2002]; 0.002 mM for L-valine (with mutant tRNAVal with 3'-terminal isoguanosine base analogue, pH 7.5, 37°C) [Tardif 2004]; 0.0043 mM for L-valine (with wild-type tRNAVal, pH 7.5, 37°C) [Tardif 2004]; 0.0048 mM for L-valine (with mutant tRNAVal with 3'-terminal inosine base analogue, pH 7.5, 37°C) [Tardif 2004]; 0.005 mM for L-valine (with mutant tRNAVal with 3'-terminal 2-aminopurine base analogue, pH 7.5, 37°C) [Tardif 2004]; 0.0088 mM for L-valine (with mutant tRNAVal with 3'-terminal purine riboside base analogue, pH 7.5, 37°C) [Tardif 2004]; steady-state parameters for tRNA-independent pre-transfer editing by ValRS and its mutants determined by varying concentrations of noncognate threonine, overview [Dulic 2010]; 5.8 mM for ATP (pH 7.5, 37°C, mutant D286A, in presence of tRNA) [Dulic 2010]; 9.4 mM for ATP (pH 7.5, 37°C, wild-type ValRS, in presence of tRNA) [Dulic 2010]
KM in Escherichia coli: 10.7 mM for ATP (pH 7.5, 37°C, mutant K277P/D286A, in presence of tRNA) [Dulic 2010]; 13.4 mM for ATP (pH 7.5, 37°C, mutant K277P, in presence of tRNA) [Dulic 2010]
kcat in Escherichia coli: rate of hydrolysis of Thr-tRNAVal and Val-tRNAVal by wild-type and mutant enzyme, incorporation of amino acids valine and threonine into the enzyme [Hountondji 2002]; 0.064 s-1 for L-valine (aminoacylation reaction, His-tagged K277A mutant enzyme, pH 7.5, 25°C) [Hountondji 2002]; 1.5 s-1 for tRNAVal (aminoacylation reaction with L-valine, K277A mutant enzyme, pH 7.5, 25°C) [Hountondji 2002]; 1.5 s-1 for L-valine (aminoacylation reaction, His-tagged wild-type enzyme, pH 7.5, 25°C) [Hountondji 2002]; 1.7 s-1 for tRNAVal (aminoacylation reaction with L-valine, wild-type enzyme, pH 7.5, 25°C) [Hountondji 2002]; 50 s-1 for ATP (ATP-diphosphate exchange reaction, His-tagged wild-type enzyme, pH 7.5, 25°C) [Hountondji 2002]; 50 s-1 for tRNAVal (ATP-diphosphate exchange reaction, K277A mutant enzyme, pH 7.5, 25°C) [Hountondji 2002]; 51 s-1 for tRNAVal (ATP-diphosphate exchange reaction, wild-type enzyme, pH 7.5, 25°C) [Hountondji 2002]; 57 s-1 for ATP (ATP-diphosphate exchange reaction, His-tagged K277A mutant enzyme, pH 7.5, 25°C) [Hountondji 2002]; 0.68 s-1 for L-valine (with mutant tRNAVal with 3'-terminal 2-aminopurine base analogue, pH 7.5, 37°C) [Tardif 2004]; 0.99 s-1 for L-valine (with mutant tRNAVal with 3'-terminal isoguanosine base analogue, pH 7.5, 37°C) [Tardif 2004]; 1.06 s-1 for L-valine (with mutant tRNAVal with 3'-terminal inosine base analogue, pH 7.5, 37°C) [Tardif 2004]; 6.08 s-1 for L-valine (with mutant tRNAVal with 3'-terminal 2-aminopurine base analogue, pH 7.5, 37°C) [Tardif 2004]; 6.08 s-1 for L-valine (with mutant tRNAVal with 3'-terminal inosine base analogue, pH 7.5, 37°C) [Tardif 2004]; 6.08 s-1 for L-valine (with mutant tRNAVal with 3'-terminal isoguanosine base analogue, pH 7.5, 37°C) [Tardif 2004]; 13.9 s-1 for L-valine (with wild-type tRNAVal, pH 7.5, 37°C) [Tardif 2004]; 14.4 s-1 for L-valine (with mutant tRNAVal with 3'-terminal purine riboside base analogue, pH 7.5, 37°C) [Tardif 2004]; 0.28 s-1 for ATP (pH 7.5, 37°C, mutant D286A, in presence of tRNA) [Dulic 2010]; 0.34 s-1 for ATP (pH 7.5, 37°C, mutant K277P, in presence of tRNA) [Dulic 2010]; 0.48 s-1 for ATP (pH 7.5, 37°C, mutant K277P/D286A, in presence of tRNA) [Dulic 2010]; 12.9 s-1 for ATP (pH 7.5, 37°C, wild-type ValRS, in presence of tRNA) [Dulic 2010]
kcat/KM in Escherichia coli: 0.03 mM-1 s-1 for ATP (pH 7.5, 37°C, mutant K277P, in presence of tRNA) [Dulic 2010]; 0.05 mM-1 s-1 for ATP (pH 7.5, 37°C, mutant D286A, in presence of tRNA) [Dulic 2010]; 0.05 mM-1 s-1 for ATP (pH 7.5, 37°C, mutant K277P/D286A, in presence of tRNA) [Dulic 2010]; 1.37 mM-1 s-1 for ATP (pH 7.5, 37°C, wild-type ValRS, in presence of tRNA) [Dulic 2010]
Specific activity in Escherichia coli: 0.01 µmol/min/mg [Bergmann 1961]; catalytic activity with L-valine and diverse tRNA analogues with functional group substitutions at the terminal nucleoside of the 3'-end, overview [Tardif 2004]; in ValRS transfer to tRNA is 200fold faster than hydrolysis [Dulic 2010]
Function in Escherichia coli: physiological function (hydrolytic editing activities are present in aminoacyl-tRNA synthetases possessing reduced amino acid discrimination in the synthetic reactions. Post-transfer hydrolysis of misacylated tRNA in class I editing enzymes, e.g. ValRS, occurs in a spatially separate domain inserted into the catalytic Rossmann fold, location and mechanisms of pre-transfer hydrolysis of misactivated amino acids, overview. The rates of amino acid transfer to tRNA are similar for cognate and noncognate aminoacyl-adenylates. Editing by ValRS occurs nearly exclusively by post-transfer hydrolysis in the editing domain) [Dulic 2010]; evolution (the proline triplet in ValS, the tRNA synthetase that charges tRNAVal with valine, is the only single polyproline stretch that is invariant across all domains of life. The critical role of the proline triplet for ValS activity may explain why bacterial cells co-evolved the EF-P rescue system. Nature has evolved not only specialized translation factors to overcome stalling at polyproline stretches, but also evolved independent sets of modification enzymes to activate these factors. This in itself implies that the benefits of retaining polyproline stretches significantly outweigh the cost of implementing and maintaining the EF-P and a/eIF5A rescue systems) [Starosta 2014]; expression of ValS is strictly dependent on the presence of active elongation factor P (EF-P) in vivo and in vitro [Starosta 2014]; physiological function (the proline triplet located in the active site of ValS is important for efficient charging of tRNAVal with valine preventing formation of mischarged Thr-tRNAVal, as well as for efficient growth of Escherichia coli in vivo. The critical role of the proline triplet for ValS activity may explain why bacterial cells co-evolved the EF-P rescue system) [Starosta 2014]
Expression in Escherichia coli: down-regulated (expression of ValS in vivo and in vitro requires the elongation factor P (EF-P), the downregulation of ValS in the absence of active EF-P is specific, the lack of EF-P leads to a strong downregulation of ValS. The lack of YfcM (DELTAyfcM), which hydroxylates the lysinylated EF-P, does not lead to downregulation of ValS. ValS expression is also dependent on EF-P in vitro) [Starosta 2014]
Variants in Escherichia coli: K277A (site-directed mutagenesis, mutant exhibits a reduced posttransfer editing activity compared to the wild-type, also the specificiy of the editing reaction is modulated, the mutant hydrolyzes the correctly formed Val-tRNAVal, increased sensitivity to Mg2+, high concentrations inactivate) [Hountondji 2002]; substitution of base 75 of C by U or A leads to effective stimulation of the editing activity at lower rates, substitution with G leads to reduction of the editing activity by 95%, mutational exchange of the discriminator base A73 to U73 or C73 does not alter enzyme activity but exchange to G73 stimulates editing activity of the catalytically inactive mutant [Tardif 2002]; D286A (site-directed mutagenesis, the ValRS CP1 domain mutant is unable to deacylate misacylated tRNA even at high enzyme concentrations) [Dulic 2010]; K277P (site-directed mutagenesis, the ValRS CP1 domain mutant is unable to deacylate misacylated tRNA even at high enzyme concentrations) [Dulic 2010]; K277P/D286A (site-directed mutagenesis, the ValRS CP1 domain mutant is unable to deacylate misacylated tRNA even at high enzyme concentrations) [Dulic 2010]; generation of three single ValS Pro-to-Gly mutants, ValS-GPP, ValS-PGP, and ValS-PPG, as well as a triple PPP-to-GGG mutant (ValS-GGG). The ability of the ValS mutants to charge tRNAVal with [14C]valine is assessed and compared to wild-type ValS. All ValS mutants are less efficient than the wild-type, the ValS-PPG and ValS-GGG mutants are completely devoid of activity, whereas the ValS-PGP and ValS-GPP mutants retain some activity but at lower levels than the wild-type enzyme [Starosta 2014]
Molecular weight in Escherichia coli: nucleotide sequence of the Escherichia coli valyl-tRNA synthetase gene [Härtlein 1987]; 108100 Da (calculated from nucleotide sequence) [Heck 1988]
pH optimum in Escherichia coli: 8.5-9 (in Tris glycine or glycine buffer) [Bergmann 1961]; 7.5 (aminoacylation and deacylation assay at) [Tardif 2001]; 7.5 (assay at) [Hountondji 2002, Tardif 2002]; 7.5 (assay at, aminoacylation and deacylation reactions) [Dulic 2010]
Temperature optimum in Escherichia coli: 37 °C (aminoacylation and deacylation assay at) [Tardif 2001]; 25 °C (assay at) [Hountondji 2002]; 37 °C (assay at) [Tardif 2002]; 37 °C (assay at, aminoacylation and deacylation reactions) [Dulic 2010]
Stability in Escherichia coli: relatively unstable in the absence of a sulfhydryl-containing compound [Bergmann 1961]
Cloning in Escherichia coli: gene valS, expression of His-tagged wild-type and mutant enzymes in strain JM101Tr [Hountondji 2002]; overexpression of His-tagged ValRS in Escherichia coli strain BL21(DE3) [Dulic 2010]
Purification in Escherichia coli: recombinantly expressed His-tagged wild-type and mutant enzymes [Hountondji 2002]; recombinant His-tagged ValRS from Escherichia coli strain BL21 (DE3) by nickel affinity chromatography [Dulic 2010]
Reaction and mechanism in Thermus thermophilus: ATP + L-valine + tRNAVal = AMP + diphosphate + L-valyl-tRNAVal (pre- and post-transfer editing mechanism, mechanism, active site/editing site) [Fukai 2000]; ATP + L-valine + tRNAVal = AMP + diphosphate + L-valyl-tRNAVal (mechanism and structural basis of molecular interactions of the enzyme with the C34A35C36 anticodon for tRNAVal recognition by the enzyme) [Fukai 2003]
Natural substrates and products in Thermus thermophilus: ATP + L-valine + tRNAVal -> AMP + diphosphate + L-valyl-tRNAVal [Fukai 2000, Fukai 2003]
Substrates and products in Thermus thermophilus: ATP + L-valine + tRNAVal -> AMP + diphosphate + L-valyl-tRNAVal [Kohda 1984, Fukunaga 2005]; ATP + L-valine + tRNAVal -> AMP + diphosphate + L-valyl-tRNAVal (the enzyme is strictly specific for the cognate L-valine and discriminates from the larger L-isoleucine and L-threonine by the tRNA-dependent double sieve mechanism) [Fukai 2000]; ATP + L-valine + tRNAVal -> AMP + diphosphate + L-valyl-tRNAVal (wild-type tRNAVal substrate and mutant forms, the anticodon loop structure of the tRNA is important for substrate recognition) [Fukai 2003]; loss of the electrostatically interactions between the coiled-coil domain of the enzyme and base A20 and tertiary bas pair G19.C56 increases the Km for the tRNA by 28fold and the kcat for aminoacylation by 19fold [Fukai 2003]
Cofactors in Thermus thermophilus: ATP [Fukai 2000, Fukai 2003]
Metals and ions in Thermus thermophilus: Zn2+ (2 Zn2+ tightly bound) [Kohda 1984]
Activators (+) in Thermus thermophilus: loss of the electrostatically interactions between the coiled-coil domain of the enzyme and base A20 and tertiary bas pair G19.C56 increases the Km for the tRNA by 28fold and the kcat for aminoacylation by 19fold [Fukai 2003]
Inhibitors (-) in Thermus thermophilus: 1,10-phenanthroline [Kohda 1984]
KM in Thermus thermophilus: Km for tRNAVal mutants, loss of the electrostatically interactions between the coiled-coil domain of the enzyme and base A20 and tertiary bas pair G19.C56 increases the Km for the tRNA by 28fold [Fukai 2003]; 0.0015 mM for tRNAVal (wild-type enzyme, pH 7.7, 65°C) [Fukai 2003]; 0.031 mM for tRNAVal (C-terminally truncated mutant enzyme, pH 7.7, 65°C) [Fukai 2003]; 0.042 mM for tRNAVal (R818A/R843A mutant enzyme, pH 7.7, 65°C) [Fukai 2003]
kcat in Thermus thermophilus: kcat for tRNAVal mutants, loss of the electrostatically interactions between the coiled-coil domain of the enzyme and base A20 and tertiary bas pair G19.C56 increases the kcat for aminoacylation by 19fold [Fukai 2003]; 0.36 s-1 for tRNAVal (C-terminally truncated mutant enzyme, pH 7.7, 65°C) [Fukai 2003]; 4.3 s-1 for tRNAVal (R818A/R843A mutant enzyme, pH 7.7, 65°C) [Fukai 2003]; 6.7 s-1 for tRNAVal (wild-type enzyme, pH 7.7, 65°C) [Fukai 2003]
Function in Thermus thermophilus: molecular trigger for pre-transfer editing pathway in valyl-tRNA synthetase, molecular dynamics simulations using ValRS structure, PDB ID 1GAX, overview. Structural models of the complexes ValRS-tRNAval-Val-AMP and ValRS-tRNAval-Thr-AMP [Li 2011]
Variants in Thermus thermophilus: a C-treminally truncated mutant enzyme shows highly reduced activity compared to the wild-type enzyme [Fukai 2003]; R818A/R843A (slightly reduced activity compared to the wild-type enzyme with tRNAValCAC mutant substrate) [Fukai 2003]; D276A (valylation activity is similar to that of wild-type enzyme) [Fukunaga 2005]; D279A (valylation activity is similar to that of wild-type enzyme, efficiently produces Thr-tRNAVal, drastic decrease in ATP consumption rate, severe deficiency in deacylation activity with Thr-tRNAVal compared to wild-type enzyme) [Fukunaga 2005]; F264A (valylation activity is similar to that of wild-type enzyme, about 15% decrease in ATP consumption rate compared to wild-type enzyme, somewhat reduced deacylation activityith Thr-tRNAVal, mutation impairs editing activity of ValRS) [Fukunaga 2005]; K270A (slight reduction of valylation activity, efficiently produces Thr-tRNAVal, drastic decrease in ATP consumption rate, severe deficiency in deacylation activity with Thr-tRNAVal compared to wild-type enzyme) [Fukunaga 2005]; R216A (valylation activity is similar to that of wild-type enzyme, about 15% decrease in ATP consumption rate compared to wild-type enzyme, somewhat reduced deacylation activity with Thr-tRNAVal) [Fukunaga 2005]; T272A (valylation activity is similar to that of wild-type enzyme, about 15% decrease in ATP consumption rate compared to wild-type enzyme, somewhat reduced deacylation activity with Thr-tRNAVal) [Fukunaga 2005]; D279A (editing site mutation, severely affects the binding ability of pre-transfer substrate Thr-AMP) [Bharatham 2009]; K270A (editing site mutation, severely affects the binding ability of pre-transfer substrate Thr-AMP) [Bharatham 2009]
Subunits in Thermus thermophilus: monomer (1 * 108000, SDS-PAGE) [Kohda 1984]
Molecular weight in Thermus thermophilus: 100000 Da (HPLC gel filtration) [Kohda 1984]; 108000 Da (1 * 108000, SDS-PAGE) [Kohda 1984]
Crystal structure in Thermus thermophilus: enzyme in complex with tRNAValCAC isoacceptor and an analogue of the Val-adenylate intermediate, hanging-drop vapour diffusion method, 2 months, 4°C, 7-10 mg/ml protein/tRNA/Val-AMS solution in a molar ration of 1:1.1:2, plus equal volume of crystallization solution containing 50 mM sodium cacodylate, pH 6.5, 1.0 ammonium sulfate, 10 mM MgSO4, 6% 1,8-diaminooctane, equilibration against a reservoir solution of 50 mM sodium cacodylate, pH 6.5, 2.8 M ammonium sulfate, 10 mM MgSO4, X-ray structure determination at 2.9 A resolution and analysis [Fukai 2000]; enzyme complexed with tRNAVal and valyl-adenylate, hanging-drop vapour diffusion method, 20°C, 1 month, equal volumes of protein and crystallization solution: 50 mM N-(2-acetoamide)iminodiacetic acid sodium salt buffer, pH 6.5, 2% 2-propanol, 0.1 M lithium sulfate, 12% PEG4000, equilibration against reservoir solution: 50 mM N-(2-acetoamide)iminodiacetic acid sodium salt buffer, pH 6.5, 2% propanol, 0.1 M lithium sulfate, and 14% PEG 4000, ligand-free crystals by macro-seeding, X-ray diffraction structure determination at 2.9 A resolution, and analysis [Fukai 2003]; 1.7 A resolution crystal structure of the ValRS editing domain and 1.7 A resolution crystal structure of the editing domain bound with [N-(L-threonyl)-sulfamoyl]adenosine, hanging drop vapor diffusion method [Fukunaga 2005]; molecular dynamics simulation studies based on PDB structure ID 1wk9. Noncognate substrates Thr-AMP and Thr-A76, bind more strongly than the cognate substrates Val-AMP and Val-A76 in both pre- and post-transfer editing, respectivel [Bharatham 2009]
Cloning in Thermus thermophilus: overexpression of wild-type and mutant emnzymes in Escherichia coli strain JM109(DE3) [Fukai 2003]; expression in Escherichia coli [Bharatham 2009]
Purification in Thermus thermophilus: recombinant from Escherichia coli strain JM109(DE3) [Fukai 2003]

Enzyme: EC 6.1.1.9: valine-tRNA ligase.
Class: Ligases > Forming carbon-oxygen bonds > Ligases forming aminoacyl-tRNA and related compounds
Synonyms: Valyl-tRNA synthetase, Synthetase, valyl-transfer ribonucleate, Valyl-transfer ribonucleate synthetase, Valyl-transfer RNA synthetase, Valyl transfer ribonucleic acid synthetase, Valine transfer ribonucleate ligase, Valyl-tRNA ligase, Valine translase, ValRS, More, G7a, Valine--tRNA ligase, mitochondrial valyl tRNA synthetase, MTTV, Vas2, ValRS1, Vas1, ValRS2, VARS, valyl-tRNAsynthetase, valS, Val-tRNA synthetase, white panicle1, Os03g0694900, OsValRS2, valyl aminoacyl tRNA synthetase, glp-4, VARS-2
MetaCyc pathways: acinetobactin biosynthesis; bacillibactin biosynthesis; pseudomonine biosynthesis; tRNA charging
BRENDA pathways: isoleucine metabolism; valine metabolism
KEGG pathways: Aminoacyl-tRNA biosynthesis
Protein in Escherichia coli: studied in [Hountondji 1990, Bergmann 1961, Härtlein 1987, Tardif 2001, Hountondji 2002, Tardif 2002, Tardif 2004, Dulic 2010, Cvetesic 2012]; MRE600 [Paradies 1974]; K12 [Heck 1988]; valS (P07118) [Starosta 2014]
Names used in Escherichia coli: G7a [Tardif 2001, Hountondji 2002, Tardif 2002, Tardif 2004]; Synthetase, valyl-transfer ribonucleate [Tardif 2001, Hountondji 2002, Tardif 2002, Tardif 2004]; Valine transfer ribonucleate ligase [Tardif 2001, Hountondji 2002, Tardif 2002, Tardif 2004]; Valine translase [Tardif 2001, Hountondji 2002, Tardif 2002, Tardif 2004]; Valine--tRNA ligase [Tardif 2001, Hountondji 2002, Tardif 2002, Tardif 2004]; ValRS [Tardif 2001, Hountondji 2002, Tardif 2002, Tardif 2004, Dulic 2010, Cvetesic 2012, Starosta 2014]; Valyl transfer ribonucleic acid synthetase [Tardif 2001, Hountondji 2002, Tardif 2002, Tardif 2004]; Valyl-transfer ribonucleate synthetase [Tardif 2001, Hountondji 2002, Tardif 2002, Tardif 2004]; Valyl-transfer RNA synthetase [Tardif 2001, Hountondji 2002, Tardif 2002, Tardif 2004]; Valyl-tRNA ligase [Tardif 2001, Hountondji 2002, Tardif 2002, Tardif 2004]; Valyl-tRNA synthetase [Tardif 2001, Hountondji 2002, Tardif 2002, Tardif 2004, Dulic 2010, Cvetesic 2012]; the enzyme is a class I aminoacyl-tRNA synthetase [Dulic 2010]; Val-tRNA synthetase [Starosta 2014]; valS [Starosta 2014]
Protein in Thermus thermophilus: HB8 [Kohda 1984]; studied in [Fukai 2000, Fukai 2003]; valS (P96142) [Fukunaga 2005, Bharatham 2009, Li 2011]
Names used in Thermus thermophilus: G7a [Fukai 2000, Fukai 2003]; Synthetase, valyl-transfer ribonucleate [Fukai 2000, Fukai 2003]; Valine transfer ribonucleate ligase [Fukai 2000, Fukai 2003]; Valine translase [Fukai 2000, Fukai 2003]; Valine--tRNA ligase [Fukai 2000, Fukai 2003]; ValRS [Fukai 2000, Fukai 2003, Fukunaga 2005, Li 2011]; Valyl transfer ribonucleic acid synthetase [Fukai 2000, Fukai 2003]; Valyl-transfer ribonucleate synthetase [Fukai 2000, Fukai 2003]; Valyl-transfer RNA synthetase [Fukai 2000, Fukai 2003]; Valyl-tRNA ligase [Fukai 2000, Fukai 2003]; Valyl-tRNA synthetase [Fukai 2000, Fukai 2003, Li 2011]

References:
[Kohda 1984] Kohda, D.; Yokoyama, S; Miyazawa, T. Thermostable valyl-tRNA, isoleucyl-tRNA and methionyl-tRNA synthetases from an extreme thermophile Thermus thermophilus HB8. Protein structure and Zn2+ binding (1984), FEBS Lett., 174, 20-23.
[Hountondji 1990] Hountondji, C.; Schmitter, J.M.; Fukui, T.; Tagaya, M.; Blanquet, S. Affinity labeling of aminoacyl-tRNA synthetases with adenosine triphosphopyridoxal. Probing the Lys-Met-Ser-Lys-Ser signature sequence as the ATP-binding site in Escherichia coli methionyl- and valyl-tRNA synthetases (1990), Biochemistry, 29, 11266-11273.
[Bergmann 1961] Bergmann, F.H.; Berg, P.; Dieckmann, M. The Enzymic synthesis of amino acyl derivatives of ribonucleic acid. II. The preparation of leucyl-, valyl-, isoleucyl-, and methionyl ribonucleic acid synthetases from Escherichia coli (1961), J. Biol. Chem., 236, 1735-1740.
[Paradies 1974] Paradies, H.H. Isolation and crystallization of valyl-tRNA synthetase from E. coli MRE 600 (1974), J. Biochem., 76, 655-659.
[Härtlein 1987] Härtlein, M.; Frank, R.; Madern, D. Nucleotide sequence of Escherichia coli valyl-tRNA synthetase gene valS (1987), Nucleic Acids Res., 15, 9081-9082.
[Heck 1988] Heck, J.D.; Hatfield, G.W. Valyl-tRNA synthetase gene of Escherichia coli K12. Primary structure and homology within a family of aminoacyl-tRNA synthetases (1988), J. Biol. Chem., 263, 868-877.
[Tardif 2001] Tardif, K.D.; Liu, M.; Vitseva, O.; Hou, Y.M.; Horowitz, J. Misacylation and editing by Escherichia coli valyl-tRNA synthetase: evidence for two tRNA binding sites (2001), Biochemistry, 40, 8118-8125.
[Hountondji 2002] Hountondji, C.; Lazennec, C.; Beauvallet, C.; Dessen, P.; Pernollet, J.C.; Plateau, P.; Blanquet, S. Crucial role of conserved lysine 277 in the fidelity of tRNA aminoacylation by Escherichia coli valyl-tRNA synthetase (2002), Biochemistry, 41, 14856-14865.
[Fukai 2000] Fukai, S.; Nureki, O.; Sekine, S.; Shimada, A.; Tao, J.; Vassylyev, D.G.; Yokoyama, S. Structural basis for double-sieve discrimination of L-valine from L-isoleucine and L-threonine by the complex of tRNA(Val) and valyl-tRNA synthetase (2000), Cell, 103, 793-803.
[Tardif 2002] Tardif, K.D.; Horowitz, J. Transfer RNA determinants for translational editing by Escherichia coli valyl-tRNA synthetase (2002), Nucleic Acids Res., 30, 2538-2545.
[Tardif 2004] Tardif, K.D.; Horowitz, J. Functional group recognition at the aminoacylation and editing sites of E. coli valyl-tRNA synthetase (2004), RNA, 10, 493-503.
[Fukai 2003] Fukai, S.; Nureki, O.; Sekine, S.; Shimada, A.; Vassylyev, D.G.; Yokoyama, S. Mechanism of molecular interactions for tRNA(Val) recognition by valyl-tRNA synthetase (2003), RNA, 9, 100-111.
[Fukunaga 2005] Fukunaga, R.; Yokoyama, S. Structural basis for non-cognate amino acid discrimination by the valyl-tRNA synthetase editing domain (2005), J. Biol. Chem., 280, 29937-29945.
[Bharatham 2009] Bharatham, N.; Bharatham, K.; Lee, Y.; Woo Lee, K. Molecular dynamics simulation study of valyl-tRNA synthetase with its pre- and post-transfer editing substrates (2009), Biophys. Chem., 143, 34-43.
[Dulic 2010] Dulic, M.; Cvetesic, N.; Perona, J.J.; Gruic-Sovulj, I. Partitioning of tRNA-dependent editing between pre- and post-transfer pathways in class I aminoacyl-tRNA synthetases (2010), J. Biol. Chem., 285, 23799-23809.
[Li 2011] Li, L.; Yu, L.; Huang, Q. Molecular trigger for pre-transfer editing pathway in valyl-tRNA synthetase: a molecular dynamics simulation study (2011), J. Mol. Model., 17, 555-564.
[Cvetesic 2012] Cvetesic, N.; Perona, J.J.; Gruic-Sovulj, I. Kinetic partitioning between synthetic and editing pathways in class I aminoacyl-tRNA synthetases occurs at both pre-transfer and post-transfer hydrolytic steps (2012), J. Biol. Chem., 287, 25381-25394.
[Starosta 2014] Starosta, A.L.; Lassak, J.; Peil, L.; Atkinson, G.C.; Woolstenhulme, C.J.; Virumaee, K.; Buskirk, A.; Tenson, T.; Remme, J.; Jung, K.; Wilson, D.N. A conserved proline triplet in Val-tRNA synthetase and the origin of elongation factor P (2014), Cell Rep., 9, 476-483 .